# protein MAK16
KEGG ortholog K14831
Symbol: MAK16

Functional classification
* KEGG Orthology (KO) > Brite Hierarchies > Protein families: genetic information processing > Ribosome biogenesis
* Ribosome biogenesis > Eukaryotic type > Pre-60S particles > Other pre-60S particles

Genes in model organisms
* Homo sapiens (human): MAK16
* Mus musculus (house mouse): Mak16
* Drosophila melanogaster (fruit fly): Rbm13
* Caenorhabditis elegans (nematode): C16A3.6
* Saccharomyces cerevisiae (budding yeast): MAK16
* Arabidopsis thaliana (thale cress): AT1G23280
* Rattus norvegicus (rat): Mak16
* Danio rerio (zebrafish): mak16
* Schizosaccharomyces pombe (fission yeast): mak16
* Oryza sativa japonica (Japanese rice): 4342894

References
* Pellett S and Tracy JW. Mak16p is required for the maturation of 25S and 5.8S rRNAs in the yeast Saccharomyces cerevisiae. Yeast 23:495-506 (2006) PMID:16710831
* Wickner RB. Host function of MAK16: G1 arrest by a mak16 mutant of Saccharomyces cerevisiae. Proc Natl Acad Sci U S A 85:6007-11 (1988) PMID:3045810
